Organism: Bacillus subtilis subsp. subtilis str. 168
Source: Abasy Atlas

Repressed targets (13):
- new_1399409_1400187: weak evidence
- ykuP (BSU14170), flavodoxin-2: weak evidence
- dhbF (BSU31960), dimodular nonribosomal peptide synthase: weak evidence
- lrgB (BSU28900), hypothetical protein: weak evidence
- lrgA (BSU28910), pyruvate uptake system subunit A: weak evidence
- dhbE (BSU31980), 2,3-dihydroxybenzoate-AMP ligase: weak evidence
- dhbB (BSU31970), isochorismatase: weak evidence
- dhbC (BSU31990), isochorismate synthase DhbC: weak evidence
- dhbA (BSU32000), 2,3-dihydro-2,3-dihydroxybenzoate dehydrogenase: weak evidence
- ybdZ (BSU31959), hypothetical protein: weak evidence
- ykuO (BSU14160), hypothetical protein: weak evidence
- ykuN (BSU14150), flavodoxin: weak evidence
- ykoP (BSU13360), hypothetical protein: weak evidence

Regulon: ykyB regulon
Regulator gene: BSU14020, regulator of transcription factor ComK function via modulation of mRNA stability
